NFKB Signaling Pathway Is Involved in the Pathophysiological Process of Preeclampsia
The NFκB Signaling Pathway Is Involved in the Pathophysiological Process of Preeclampsia. Yaxi Li, et al. Geburtshilfe Frauenheilkd. 2024 Apr;84(4):334-345. PMC11006561, F2

NFκB activation pathway in cells. ( a ) Canonical, atypical, and non-canonical activation pathways for NFκB. IKKα, IKKβ, and IKKγ are activators of NFκB in the canonical and non-canonical pathways. CK2 is the activator of the atypical NFκB activation pathway. IκB is an inhibitor of the NFκB pathway. ( b ) Activation pathway of NFκB in HTR8/SVneo cells cultured with PE serum .

Candidate Homo sapiens genes, from OCR of the figure and alias matching: CHUK, IKBKG, MAP3K14, MAP4K4, NFKB1, RELA, RELB, REL, NFKB2, IKBKB, IKBKE, TBK1, CSNK2A1, CSNK2A2, CSNK2B, TP53, TP63, TP73, RPS6KA1
